EC 2.1.1.137, arsenite methyltransferase (SABIO-RK enzyme)
Other names: S-adenosyl-L-methionine:arsenite As-methyltransferase; S-adenosyl-L-methionine:arsenic(III) methyltransferase; S-adenosyl-L-methionine:methylarsonite As-methyltransferase; methylarsonite methyltransferase
Class: Transferases > Transferring one-carbon groups > Methyltransferases

Reactions measured:
- S-Adenosyl-L-methionine + Arsenite <-> S-Adenosyl-L-homocysteine + Methylarsonate
- S-Adenosyl-L-methionine + Methylarsonite <-> S-Adenosyl-L-homocysteine + Dimethylarsinate